# Adult Medulloblastoma
Organism: Homo sapiens
Source: DisGeNet, disease

Members (43):
- APC, ATOH1, BRCA2, BRD2, BRD3, BRD4, CCNE1, CDK6, CTNNB1, DNMT1, EHMT1, ERBB2, ESR2, FLI1, HIC1, IRS2, KAT6A, KDM4B, KDM4C, L3MBTL2, L3MBTL3, MPL, MYC, MYCL, MYCN, OTX2, PDGFRA, PIK3CG, PRAME, PTCH1, PTCH2, RASSF1, S100A10, S100A4, S100A6, SCG5, SCML2, SKP2, SMYD4, STAT3, STRADA, SUFU, VAV1